Pathway figure: Examples of O-GlcNAc transferase (OGT) involvement in the regulation of various signaling pathways
Paper: FUCA1: An Underexplored p53 Target Gene Linking Glycosylation and Cancer Progression. Die Hu, et al. Cancers (Basel). 2024 Aug;16(15). PMC11311387, F3

Caption: Examples of O-GlcNAc transferase (OGT) involvement in the regulation of various signaling pathways. OGT catalyzes the addition of O-GlcNAc to nuclear factor kappa B (NF-κB), which enhances its nuclear localization and transcriptional activity. OGT also adds O-GlcNAc to the C-terminal domain (CTD) of RNA polymerase II (Pol II), which competes with phosphorylation at the same sites and can switch Pol II between the pre-initiation and the elongation states
